Dexamethasone metasulfobenzoate sodium (JAN)
KEGG drug D01510
Also called: Dexamethazone metasulfobenzoate sodium; Dexapos; Santeson (TN)

[Properties]
- Formula: C29H32FO9S. Na
- Exact mass: 598.1649
- Mol weight: 598.61

[Efficacy]
- Anti-inflammatory, Glucocorticoid receptor agonist

[Targets]
- NR3C1 (GR)

[Pathways of the targets]
- Neuroactive ligand-receptor interaction (hsa04080)

[Metabolism]
- Enzyme: CYP3A4

[Interactions]
- CYP induction: CYP3A4

[Class]
- Anti-inflammatory
- DG01955  Corticosteroid
- DG02068  Glucocorticoid
- Metabolizing enzyme substrate
- DG01633  CYP3A/CYP3A4 substrate
- DG02913  CYP3A4 substrate
- Metabolizing enzyme inducer
- DG02853  CYP3A/CYP3A4 inducer
- DG01635  CYP3A4 inducer

[Classification]
- Anatomical Therapeutic Chemical (ATC) classification > A ALIMENTARY TRACT AND METABOLISM > A01 STOMATOLOGICAL PREPARATIONS > A01A STOMATOLOGICAL PREPARATIONS > A01AC Corticosteroids for local oral treatment > A01AC02 Dexamethasone
- Anatomical Therapeutic Chemical (ATC) classification > C CARDIOVASCULAR SYSTEM > C05 VASOPROTECTIVES > C05A AGENTS FOR TREATMENT OF HEMORRHOIDS AND ANAL FISSURES FOR TOPICAL USE > C05AA Corticosteroids > C05AA09 Dexamethasone
- Anatomical Therapeutic Chemical (ATC) classification > D DERMATOLOGICALS > D07 CORTICOSTEROIDS, DERMATOLOGICAL PREPARATIONS > D07A CORTICOSTEROIDS, PLAIN > D07AB Corticosteroids, moderately potent (group II) > D07AB19 Dexamethasone
- Anatomical Therapeutic Chemical (ATC) classification > D DERMATOLOGICALS > D07 CORTICOSTEROIDS, DERMATOLOGICAL PREPARATIONS > D07X CORTICOSTEROIDS, OTHER COMBINATIONS > D07XB Corticosteroids, moderately potent, other combinations > D07XB05 Dexamethasone
- Anatomical Therapeutic Chemical (ATC) classification > D DERMATOLOGICALS > D10 ANTI-ACNE PREPARATIONS > D10A ANTI-ACNE PREPARATIONS FOR TOPICAL USE > D10AA Corticosteroids, combinations for treatment of acne > D10AA03 Dexamethasone
- Anatomical Therapeutic Chemical (ATC) classification > H SYSTEMIC HORMONAL PREPARATIONS, EXCL. SEX HORMONES AND INSULINS > H02 CORTICOSTEROIDS FOR SYSTEMIC USE > H02A CORTICOSTEROIDS FOR SYSTEMIC USE, PLAIN > H02AB Glucocorticoids > H02AB02 Dexamethasone
- Anatomical Therapeutic Chemical (ATC) classification > R RESPIRATORY SYSTEM > R01 NASAL PREPARATIONS > R01A DECONGESTANTS AND OTHER NASAL PREPARATIONS FOR TOPICAL USE > R01AD Corticosteroids > R01AD03 Dexamethasone
- Anatomical Therapeutic Chemical (ATC) classification > S SENSORY ORGANS > S01 OPHTHALMOLOGICALS > S01B ANTIINFLAMMATORY AGENTS > S01BA Corticosteroids, plain > S01BA01 Dexamethasone
- Anatomical Therapeutic Chemical (ATC) classification > S SENSORY ORGANS > S01 OPHTHALMOLOGICALS > S01C ANTIINFLAMMATORY AGENTS AND ANTIINFECTIVES IN COMBINATION > S01CB Corticosteroids/antiinfectives/mydriatics in combination > S01CB01 Dexamethasone
- Anatomical Therapeutic Chemical (ATC) classification > S SENSORY ORGANS > S02 OTOLOGICALS > S02B CORTICOSTEROIDS > S02BA Corticosteroids > S02BA06 Dexamethasone
- Anatomical Therapeutic Chemical (ATC) classification > S SENSORY ORGANS > S03 OPHTHALMOLOGICAL AND OTOLOGICAL PREPARATIONS > S03B CORTICOSTEROIDS > S03BA Corticosteroids > S03BA01 Dexamethasone
- USP drug classification > Ophthalmic Agents > Ophthalmic Anti-inflammatories > Glucocorticoids, Ophthalmic > Dexamethasone
- Therapeutic category of drugs in Japan > 1  Agents affecting nervous system and sensory organs > 13  Agents affecting sensory organs > 131  Ophthalmic agents > 1315  Ophthalmic cortisones
- Therapeutic category of drugs in Japan > 1  Agents affecting nervous system and sensory organs > 13  Agents affecting sensory organs > 132  Otic and nasal agents > 1329  Others
- Drug groups > Anti-inflammatory > DG01955  Corticosteroid > DG02068  Glucocorticoid > DG00011  Dexamethasone
- Drug groups > Metabolizing enzyme substrate > DG01633  CYP3A/CYP3A4 substrate > DG02913  CYP3A4 substrate > DG00011  Dexamethasone
- Drug groups > Metabolizing enzyme inducer > DG02853  CYP3A/CYP3A4 inducer > DG01635  CYP3A4 inducer > DG00011  Dexamethasone
- Target-based classification of drugs > Nuclear receptors > Estrogen like receptors > 3-Ketosteroid receptor > NR3C1 (GR)
- Drug metabolizing enzymes and transporters [br08309.html] > Drug metabolizing enzymes

[Comment]
- Same as: C12961
- Therapeutic category: 1315 1329
- ATC code: A01AC02 C05AA09 D07AB19 D07XB05 D10AA03 H02AB02 R01AD03 S01BA01 S01CB01 S02BA06 S03BA01
- Chemical structure group: DG00011
- Product (DG00011): D00292<JP/US> D00975<JP/US> D01510<JP> D01615<JP> D01632<JP> D01948<JP> D07073<JP>

[Cross-references]
- CAS: 3936-02-5
- PubChem: 7848573
- ChEBI: 32132
- LigandBox: D01510
- J-GLOBAL: J217.774I
